Organisms with evidence: Azospirillum brasilense, Saccharolobus solfataricus, Saccharolobus solfataricus P2, Saccharomyces cerevisiae, Pyrococcus furiosus DSM 3638, Escherichia coli str. K-12 substr. MG1655, Mycobacterium tuberculosis H37Rv, Arabidopsis thaliana, Homo sapiens
Source: MetaCyc
The source copy stores no step order; order and directions below are inferred from shared metabolites.

Steps:
1. α-L-arabinopyranose + NAD(P)+ => L-arabinono-1,4-lactone + NAD(P)H + H+ (EC 1.1.1.376)
   enzyme: L-arabinose dehydrogenase [Azospirillum brasilense], encoded by araA
   enzyme: L-arabinose dehydrogenase [Sulfolobus solfataricus], encoded by gdh (O93715)
2. H2O + L-arabinono-1,4-lactone => H+ + L-arabinonate (EC 3.1.1.15)
   enzyme: L-arabinolactonase, gene not recorded
   enzyme: L-arabinonono-1,4-lactonase [Azospirillum brasilense], encoded by araB
3. L-arabinonate => H2O + 2-dehydro-3-deoxy-L-arabinonate (EC 4.2.1.25)
   enzyme: L-arabonate dehydratase, gene not recorded (protein L-arabonate dehydratase subunit); cofactors: Mg2+
   enzyme: L-arabinonate dehydratase [Sulfolobus solfataricus], encoded by SSO26655 (Q97VG1)
   enzyme: L-arabonate dehydratase [Azospirillum brasilense], encoded by araC
4. 2-dehydro-3-deoxy-L-arabinonate <=> glycolaldehyde + pyruvate (EC 4.1.2.18)
   enzyme: 2-dehydro-3-deoxy-L-arabinonate aldolase [Sulfolobus solfataricus], encoded by SSO224174 (O54288)
5. glycolaldehyde + an oxidized unknown electron carrier => glycolate + a reduced unknown electron carrier + H+ (EC 1.2.99.-)
   enzyme: glycolaldehyde oxidoreductase [Sulfolobus solfataricus], encoded by SSO2637 (Q97VI6) + SSO2636 (Q97VI7) + SSO2639 (Q97VI4)
6. glycolate + NAD+ <=> H+ + NADH + glyoxylate (EC 1.1.1.26)
   enzyme: glyoxylate reductase [Saccharomyces cerevisiae], encoded by GOR1 (YNL274C)
   enzyme: glyoxylate reductase [Pyrococcus furiosus], encoded by gyaR (PF0319)
   enzyme: glycolate dehydrogenase [Sulfolobus solfataricus], encoded by SSO3187 (Q97U35)
7. acetyl-CoA + H2O + glyoxylate => H+ + (S)-malate + coenzyme A (EC 2.3.3.9)
   enzyme: malate synthase A [Escherichia coli], encoded by aceB (b4014); cofactors: Mg2+; inhibited by pyruvate (competitive), oxalate (competitive); located in cytosol
   enzyme: malate synthase, gene not recorded
   enzyme: Malate synthase G GlcB [Mycobacterium tuberculosis], encoded by glcB (Rv1837c); located in inner membrane (sensu Actinobacteria), cytosol, cell wall (sensu Actinobacteria), extracellular space
   enzyme: malate synthase [Sulfolobus solfataricus], encoded by SSO1334 (Q97YI7)
   enzyme: malate synthase G [Escherichia coli], encoded by glcB (b2976); cofactors: Mg2+; inhibited by pyruvate, glycolate (competitive), oxalate (competitive); located in cytosol
   enzyme: malate synthase [Mycobacterium tuberculosis], encoded by glcB (Rv1837c); cofactors: Mn2+, Mg2+; inhibited by 3-bromopyruvate, (S)-malate, oxalate, phosphoenolpyruvate; located in inner membrane (sensu Actinobacteria), cytosol, cell wall (sensu Actinobacteria), extracellular space
   enzyme: malate synthase [Arabidopsis thaliana], encoded by MLS (At5g03860)
   enzyme: malate synthase [Saccharomyces cerevisiae], encoded by DAL7 (YIR031C), MLS1 (YNL117W)
   enzyme: malate synthase [Homo sapiens], encoded by CLYBL (Q8N0X4); cofactors: Mg2+
8. L-arabinofuranose <=> L-arabinopyranose (spontaneous)

Genes (19): araA, gdh, araB, SSO26655, araC, SSO224174, SSO2637, SSO2636, SSO2639, GOR1, gyaR, SSO3187, aceB, glcB, SSO1334, MLS, DAL7, MLS1, CLYBL

This is the pathway L-arabinose degradation IV

Identifier: PWY-7295
Pathway class: L-arabinose Degradation
Part of: superpathway of pentose and pentitol degradation
Expected taxonomic range: Archaea
Key reactions: 2-dehydro-3-deoxy-L-arabinonate aldolase
